Neuraminidase (gene NA, UniProt P16199, HMDBP14388)

Organism: Influenza B virus (B/Memphis/3/89)
EC: 3.2.1.18
Specific function: Catalyzes the removal of terminal sialic acid residues from viral and cellular glycoconjugates. Cleaves off the terminal sialic acids on the glycosylated HA during virus budding to facilitate virus release. Additionally helps virus spread through the circulation by further removing sialic acids from the cell surface. These cleavages prevent self-aggregation and ensure the efficient spread of the progeny virus from cell to cell. Otherwise, infection would be limited to one round of replication. Described as a receptor-destroying enzyme because it cleaves a terminal sialic acid from the cellular receptors. May facilitate viral invasion of the upper airways by cleaving the sialic acid moieties on the mucin of the airway epithelial cells. Likely to plays a role in the budding process through its association with lipid rafts during intracellular transport. May additionally display a raft-association independent effect on budding. Plays a role in the determination of host range restriction on replication and virulence. Sialidase activity in late endosome/lysosome traffic seems to enhance virus replication.
Domains: Neur (PF00064)

Gene Ontology:
Biological process: carbohydrate metabolic process; viral budding from plasma membrane
Cellular component: integral to membrane; host cell plasma membrane; virion membrane
Molecular function: metal ion binding; exo-alpha-(2->3)-sialidase activity; exo-alpha-(2->6)-sialidase activity; exo-alpha-(2->8)-sialidase activity

References:
PMID 1695410, PMID 16192481